Class: G protein-coupled receptor

Members:
MT1 receptor: MTNR1A (melatonin receptor 1A)
MT2 receptor: MTNR1B (melatonin receptor 1B)

Target family: Melatonin receptors